MNXR156874: Exchange of LeuPro

Reaction: Leucyl-Proline [side 1] = Leucyl-Proline [side 2]
Mass and charge balanced. Transport between compartments.
Compounds:
- Leucyl-Proline (MNXM1371896; biggM:leupro), C11H20N2O3, charge 0, SMILES CC(C)C[C@@H](N)C(=O)N1CCC[C@@H]1C(=O)O

The same reaction in each source database:
- BiGG EX_leupro_e (Exchange of LeuPro): Leucyl-Proline [model boundary] = Leucyl-Proline [extracellular]
